4-dimethylallyltryptophan N-methyltransferase
KEGG ortholog K18884
Symbol: FGAMT
EC: 2.1.1.261

[Reactions catalysed]
* 4-(3-Methylbut-2-enyl)-L-tryptophan + S-Adenosyl-L-methionine <=> 4-Dimethylallyl-L-abrine + S-Adenosyl-L-homocysteine (R10166)

[Pathways]
* Indole alkaloid biosynthesis (map00901)
* Metabolic pathways (map01100)
* Biosynthesis of secondary metabolites (map01110)

[Modules]
* Chanoclavine aldehyde biosynthesis, tryptophan => chanoclavine-I aldehyde (M00963)

[Functional classification]
* Enzymes > 2. Transferases > 2.1  Transferring one-carbon groups > 2.1.1  Methyltransferases > 2.1.1.261  4-dimethylallyltryptophan N-methyltransferase

[References]
* Rigbers O and Li SM. Ergot alkaloid biosynthesis in Aspergillus fumigatus. Overproduction and biochemical characterization of a 4-dimethylallyltryptophan N-methyltransferase. J Biol Chem 283:26859-68 (2008) doi:10.1074/jbc.M804979200
